MNXR181691: aldehyde dehydrogenase [NAD(P)+]

Reaction: eicosanoate + NADPH = NADP(+) + isopimara-7,15-dienal + H2O
Not balanced or not checked.
EC numbers: 1.2.1.5 (aldehyde dehydrogenase [NAD(P)(+)])

The same reaction in each source database:
- ModelSEED rxn36373 (aldehyde dehydrogenase [NAD(P)+]; ALDEHYDE-DEHYDROGENASE-NADORNOP+-RXN.c.metaexp.ARACHIDIC_ACID_CPD-8728_NADP_NADPH; ALDH; aldehyde:NAD(P)+ oxidoreductase): H2O + NADP + 8 H+ + Isopimaradienal = NADPH + Arachidic acid
